Organism: Homo sapiens

Regulation collected from pathway and interaction resources:
1. GDF1 (Embryonic growth/differentiation factor 1) acts on [this complex] [CellChatDB; PMID 17287255]
2. GDF3 (Growth/differentiation factor 3) acts on [this complex] [CellChatDB; PMID 17287255]
3. NODAL (Nodal homolog) acts on [this complex] [CellChatDB; PMID 17287255]

Intercellular roles and location: cell surface, receptor

Target: ACVR1C+ACVR2A+CFC1
Identifier: complex of P0CG37_P27037_Q8NER5